ModelSEED biochemistry: EC 6.-.-

2 reactions.

rxn03399 (rxn03399): Enterobactin => (2,3-Dihydroxybenzoyl)adenylate + (L-Seryl)adenylate. EC 6.-.-.-; not balanced as written (MI:H:-9/N:-8/O:-4/P:-2|CI:1)
rxn03420 (rxn03420): 2,5-Diaminopyrimidine nucleoside triphosphate => Formate + Formamidopyrimidine nucleoside triphosphate. EC 6.-.-.-; not balanced as written (MI:C:-2/H:-1/O:-3|CI:1)